Regulon: ScrR regulon
Species: Pseudomonas fluorescens Pf-5
Database: RegPrecise 3
Biological process: Sucrose utilization
Effector: Sucrose
Regulator family: LacI
Regulator locus tag: PFL_3236
Regulog: ScrR - Pseudomonadaceae
Regulator type: Transcription factor
Regulation mode: repressor
Size: 4 genes in 2 operons
Method: comparative genomics reconstruction; positions are relative to the first gene's start codon

Regulated operons:
Operon scrY
  Site: TTAGGTTAACGTTAACATCG at -185 (score 5.6)
  scrY (PFL_3239): Sucrose-specific outer membrane porin
Operon cscB-cscA-scrR
  Site: CGATGTTAACGTTAACCTAA at -42 (score 5.6)
  cscB (PFL_3238): Sucrose permease, major facilitator superfamily
  cscA (PFL_3237): Sucrose-6-phosphate hydrolase (EC 3.2.1.26)
  scrR (PFL_3236): Sucrose utilization transcriptional regulator, LacI family
